Organism: Mus musculus
Source: CORUM
Cell line: NIH 3T3 cells
Purification: anti tag coimmunoprecipitation
Reference: PMID 12177062

Subunits (3):
- Cblb (Cbl proto-oncogene b): E3 ubiquitin-protein ligase CBL-B 
- Egfr (epidermal growth factor receptor): Epidermal growth factor receptor 
- Sh3kbp1 (SH3-domain kinase binding protein 1): SH3 domain-containing kinase-binding protein 1

Complex: Sh3kbp1-Cblb-Egfr complex
Growth factor stimulation led to a complex formation between endogenous Sh3kbp1, Cbl-b and EGF or PDGF receptors in several cell lines. The results suggested that Sh3kbp1 binding to Cbl-b is important for EGF receptor internalization, although it has no effect on Cbl-b-induced receptor ubiquitination.
Functions: receptor-mediated endocytosis; transmembrane receptor protein tyrosine kinase signaling pathway
